Ketoglutaric Acids
Sus scrofa, Comparative Toxicogenomics Database, MeSH D007656

Effects on cell and tissue processes:
- [deoxynivalenol affects tricarboxylic acid cycle] which results in decreased abundance of Ketoglutaric Acids, in Intestinal Mucosa, Cell Line (PMID 35307453)
